toxoflavin biosynthesis protein ToxD
KEGG ortholog K20333
Symbol: toxD

Pathways
- Quorum sensing (map02024)

Cross-references
- COG: COG1262

References
- Kim J et al. Quorum sensing and the LysR-type transcriptional activator ToxR regulate toxoflavin biosynthesis and transport in Burkholderia glumae. Mol Microbiol 54:921-34 (2004) PMID:15522077
